ezogabine
Cavia porcellus, Comparative Toxicogenomics Database, MeSH C101866

Effects on cell and tissue processes:
- ezogabine affects action potential, in Heart Ventricles, Myocytes, Cardiac (PMID 28641963)
- ezogabine affects high voltage-gated calcium channel activity, in Heart Ventricles, Myocytes, Cardiac (PMID 28641963)
